Category: Angina, Unstable
Organism: Homo sapiens
Source: DisGeNet, disease

Members (3):
1. CXCL8, PAPPA, PLAU